Eif3f: innate immunity interactions
Curated in InnateDB. Organism: Mus musculus.

Eed interacts with Eif3f (physical association). coimmunoprecipitation, stem cell, embryo, PMID 24457600; affinity chromatography technology, PMID 24457600